Pathway figure: NX210c Peptide Promotes Glutamatergic Receptor-Mediated Synaptic Transmission and Signaling in the Mouse Central Nervous System
Paper: NX210c Peptide Promotes Glutamatergic Receptor-Mediated Synaptic Transmission and Signaling in the Mouse Central Nervous System. Sighild Lemarchant, et al. Int J Mol Sci. 2022 Aug;23(16):8867. PMC9408760, S1
Candidate Homo sapiens genes, from OCR of the figure and alias matching: GRIN1, GRIN2A, GRIN2B, GRIN2C, GRIN2D, GRIN3A, GRIN3B, PIK3CA, PIK3CB, PIK3CD, PIK3CG, PIK3R3, PIK3R4, PIK3R5, PIK3R6, PIK3R1, PIK3R2, AKT1, AKT2, AKT3, MTOR

Caption: Global view of NX210c’s mechanism of action. In the present study, we demonstrated that NX210c triggered synaptic transmission through GluN2A-NMDAR and AMPAR, and even NMDAR-driven signaling, as shown by the increase in pCREB cerebral content after repeated administrations of the peptide in vivo. In addition, we previously showed that NX210c promoted neuronal survival and prevented neurite network retraction against glutamate-induced excitotoxicity by activating the phosphatidylinositol-3-kinase (PI3K)/Akt/mammalian target of rapamycin (mTOR) pathway and by disrupting apoptosis in primary cultures of human and rat neurons. The neuroprotective effect of NX210c was abolished in the presence of an anti-β1-integrin receptor antibody []. Collectively, we believe that NX210c has a unique multifunctional mechanism of action for the treatment of synaptopathy and neurodegeneration—common features of neurological disorders that disrupt neural circuits and the execution of motor and cognitive functions.
